UDP-N-acetyl-alpha-D-glucosamine biosynthesis in Acidovorax sp. (strain JS42)

Class: Nucleotide-sugar biosynthesis

Sub-pathway: N-acetyl-alpha-D-glucosamine 1-phosphate from alpha-D-glucosamine 6-phosphate (route II)
Step 2 of 2: Bifunctional protein GlmU, gene glmU (Ajs_0636), UniProt A1W3Q7, EC 2.7.7.23, 2.3.1.157
  alpha-D-glucosamine 1-phosphate + acetyl-CoA = N-acetyl-alpha-D-glucosamine 1-phosphate + CoA + H(+) [RHEA:13725]
  N-acetyl-alpha-D-glucosamine 1-phosphate + UTP + H(+) = UDP-N-acetyl-alpha-D-glucosamine + diphosphate [RHEA:13509]
  Cofactors: Mg(2+)
  Location: Cytoplasm
  Evidence for the pathway: by sequence model

Sub-pathway: UDP-N-acetyl-alpha-D-glucosamine from N-acetyl-alpha-D-glucosamine 1-phosphate
Step 1 of 1: Bifunctional protein GlmU, gene glmU (Ajs_0636), UniProt A1W3Q7, EC 2.7.7.23, 2.3.1.157
  alpha-D-glucosamine 1-phosphate + acetyl-CoA = N-acetyl-alpha-D-glucosamine 1-phosphate + CoA + H(+) [RHEA:13725]
  N-acetyl-alpha-D-glucosamine 1-phosphate + UTP + H(+) = UDP-N-acetyl-alpha-D-glucosamine + diphosphate [RHEA:13509]
  Cofactors: Mg(2+)
  Location: Cytoplasm
  Evidence for the pathway: by sequence model
